IV3GlcAb3Galb-Ap4-Cer
KEGG glycan G01343
Also called: (Gal)1 (GalNAc)1 (Glc)1 (GlcA)1 (GlcNAc)1 (Man)1 (Cer)1

Properties:
  Mass: 1068.9 (Cer)
  Composition: (Gal)1 (GalNAc)1 (Glc)1 (GlcA)1 (GlcNAc)1 (Man)1 (Cer)1
